Regulon: LexA regulon
Organism: Rhodospirillum centenum SW
Source: RegPrecise 3
Regulator type: Transcription factor
Regulation mode: repressor
Size: 5 genes in 5 operons
Method: comparative genomics reconstruction; positions are relative to the first gene's start codon
Biological process: SOS response
Effector: DNA damage
Regulator family: LexA
Regulator locus tag: RC1_1189
Regulog: LexA - Rhodospirillales

Regulated operons:
- PF04055. Site: GTTCTTGATATGTTC at -9 (score 5.1). Genes: PF04055 (RC1_3178): Radical SAM domain protein.
- yoaA. Site: GTTCACCTTTTGTTG at -86 (score 4.6). Genes: yoaA (RC1_3311): DinG family ATP-dependent helicase.
- recA. Site: GAACATAGAGAGAAC at -104 (score 0.8). Genes: recA (RC1_0899): Recombinase A.
- lexA. Sites: GAACCAAACTAGAAC at -76 (score 0.8); GTTCCGGTAATGTTC at -50 (score 4.4). Genes: lexA (RC1_1189): SOS-response repressor and protease LexA (EC 3.4.21.88).
- uvrA. Sites: GAACATTTCAGGAAC at -236 (score 1.2); GAACACAGCATGAAC at -9 (score 1.5). Genes: uvrA (RC1_1053): Excinuclease ABC subunit A.
